OptFlux repository model iIN800: Sphingoglycolipid metabolism
Organism: Saccharomyces cerevisiae S288C
37 reactions and 19 genes.

1. Model-specific reaction, involved in sphingoglycolipid metabolism (LongAcyl)
   C26-CoA => long-chain acyl-CoAs  (cytosol)

2. Sphingosine N-acyltransferase LAG1 (LAG1_1), EC 2.3.1.24
   sphinganine_C18H39NO2 + long-chain acyl-CoAs => coenzyme A_C21H36N7O16P3S + D-ceramide  (cytosol)
   Genes: LAG1

3. Alkaline ceramidase YDC1 (YDC1_1), EC 3.5.1.-
   D-ceramide => sphinganine_C18H39NO2  (cytosol)
   Genes: YDC1

4. Sphingoid long chain base kinase 4 (LCB4_1), EC 2.7.1.91
   sphinganine_C18H39NO2 + ATP_C10H16N5O13P3 => sphinganine 1-phosphate_C18H40NO5P + ADP_C10H15N5O10P2  (cytosol)
   Genes: LCB4

5. Sphingosine-1-phosphate lyase (DPL1_1), EC 4.1.2.27
   sphinganine 1-phosphate_C18H40NO5P => ethanolamine phosphate_C2H8NO4P + C16 aldehydes  (cytosol)
   Genes: DPL1

6. Dihydrosphingosine 1-phosphate phosphatase (YSR3_1), EC 3.1.3.-
   sphinganine 1-phosphate_C18H40NO5P => sphinganine_C18H39NO2 + phosphate_H3O4P  (cytosol)
   Genes: YSR3

7. Sphingoid long chain base kinase 5 (LCB5_1), EC 2.7.1.91
   sphinganine_C18H39NO2 + ATP_C10H16N5O13P3 => sphinganine 1-phosphate_C18H40NO5P + ADP_C10H15N5O10P2  (cytosol)
   Genes: LCB5

8. Sphingosine-1-phosphate phosphatase 1 (LCB3_1), EC 3.1.3.-
   sphinganine 1-phosphate_C18H40NO5P => sphinganine_C18H39NO2 + phosphate_H3O4P  (cytosol)
   Genes: LCB3

9. Sphingolipid C4-hydroxylase SUR2 (SUR2), EC 1.-.-.-
   oxygen + sphinganine_C18H39NO2 + NADPH_C21H30N7O17P3 => phytosphingosine_C18H39NO3 + NADP(+)_C21H28N7O17P3  (cytosol)
   Genes: SUR2

10. Sphingoid long chain base kinase 4 (LCB4_2), EC 2.7.1.91
   ATP_C10H16N5O13P3 + phytosphingosine_C18H39NO3 => ADP_C10H15N5O10P2 + phytosphingosine 1-phosphate_C18H40NO6P  (cytosol)
   Genes: LCB4

11. Sphingosine-1-phosphate lyase (DPL1_2), EC 4.1.2.27
   phytosphingosine 1-phosphate_C18H40NO6P => ethanolamine phosphate_C2H8NO4P + C16 aldehydes  (cytosol)
   Genes: DPL1

12. Dihydrosphingosine 1-phosphate phosphatase (YSR3_2), EC 3.1.3.-
   phytosphingosine 1-phosphate_C18H40NO6P => phosphate_H3O4P + phytosphingosine_C18H39NO3  (cytosol)
   Genes: YSR3

13. Sphingosine N-acyltransferase LAG1 (LAG1_2), EC 2.3.1.24
   long-chain acyl-CoAs + phytosphingosine_C18H39NO3 => coenzyme A_C21H36N7O16P3S + P-ceramide  (cytosol)
   Genes: LAG1

14. Inositolphosphorylceramide-B C-26 hydroxylase (SCS7), EC 1.-.-.-
   oxygen + P-ceramide + NADH_C21H29N7O14P2 => NADP(+)_C21H28N7O17P3 + D-ceramide  (cytosol)
   Genes: SCS7

15. Alkaline ceramidase YPC1 (YPC1_1), EC 3.5.1.-
   D-ceramide => sphinganine_C18H39NO2  (cytosol)
   Genes: YPC1

16. Sphingosine N-acyltransferase LAC1 (LAC1_1), EC 2.3.1.24
   sphinganine_C18H39NO2 + long-chain acyl-CoAs => coenzyme A_C21H36N7O16P3S + D-ceramide  (cytosol)
   Genes: LAC1

17. Aureobasidin A resistance protein (AUR1_1)
   1-phosphatidyl-1D-myo-inositols_C11H17O13PR2 + D-ceramide => inositol-phosphoryl-D-ceramide  (cytosol)
   Genes: AUR1

18. Inositol phosphosphingolipids phospholipase C (ISC1_2_1), EC 3.1.4.-
   diglycerides_C5H6O5R2 + inositol-phosphoryl-D-ceramide => 1-phosphatidyl-1D-myo-inositols_C11H17O13PR2 + D-ceramide  (cytosol)
   Genes: ISC1

19. Inositolphosphotransferase 1 (IPT1_2), EC 2.-.-.-
   mannose-inositol-P-P-ceramide + 1-phosphatidyl-1D-myo-inositols_C11H17O13PR2 => inositol-mannose-P-inositol-P-P-ceramide  (cytosol)
   Genes: IPT1

20. Inositolphosphotransferase 1 (IPT1_1), EC 2.-.-.-
   1-phosphatidyl-1D-myo-inositols_C11H17O13PR2 + mannose-inositol-P-D-ceramide => inositol-mannose-P-inositol-P-D-ceramide  (cytosol)
   Genes: IPT1

21. Aureobasidin A resistance protein (AUR1_2)
   P-ceramide + 1-phosphatidyl-1D-myo-inositols_C11H17O13PR2 => inositol-phosphoryl-P-ceramide  (cytosol)
   Genes: AUR1

22. Inositol phosphosphingolipids phospholipase C (ISC1_2_2), EC 3.1.4.-
   inositol-phosphoryl-P-ceramide + diglycerides_C5H6O5R2 => P-ceramide + 1-phosphatidyl-P-myo-inositol  (cytosol)
   Genes: ISC1

23. Alkaline ceramidase YDC1 (YDC1_2), EC 3.5.1.-
   P-ceramide => phytosphingosine_C18H39NO3  (cytosol)
   Genes: YDC1

24. Sphingoid long chain base kinase 5 (LCB5_2), EC 2.7.1.91
   ATP_C10H16N5O13P3 + phytosphingosine_C18H39NO3 => ADP_C10H15N5O10P2 + phytosphingosine 1-phosphate_C18H40NO6P  (cytosol)
   Genes: LCB5

25. Sphingosine-1-phosphate phosphatase 1 (LCB3_2), EC 3.1.3.-
   phytosphingosine 1-phosphate_C18H40NO6P => phosphate_H3O4P + phytosphingosine_C18H39NO3  (cytosol)
   Genes: LCB3

26. Sphingosine N-acyltransferase LAC1 (LAC1_2), EC 2.3.1.24
   long-chain acyl-CoAs + phytosphingosine_C18H39NO3 => coenzyme A_C21H36N7O16P3S + P-ceramide  (cytosol)
   Genes: LAC1

27. Alkaline ceramidase YPC1 (YPC1_2), EC 3.5.1.-
   P-ceramide => phytosphingosine_C18H39NO3  (cytosol)
   Genes: YPC1

28. Mannosyl phosphorylinositol ceramide synthase regulatory protein CSG2 (CSG2_2)
   inositol-phosphoryl-P-ceramide + GDP-mannose_C16H25N5O16P2 => mannose-inositol-P-P-ceramide  (cytosol)
   Genes: CSG2

29. Inositol phosphosphingolipids phospholipase C (ISC1_3_2), EC 3.1.4.-
   inositol-phosphoryl-P-ceramide => P-ceramide + 1D-myo-inositol 3-phosphate_C6H13O9P  (cytosol)
   Genes: ISC1

30. Mannosyl phosphorylinositol ceramide synthase SUR1 (SUR1_2), EC 2.4.-.-
   inositol-phosphoryl-P-ceramide + GDP-mannose_C16H25N5O16P2 => mannose-inositol-P-P-ceramide  (cytosol)
   Genes: SUR1

31. Mannosyl phosphorylinositol ceramide synthase regulatory protein CSG2 (CSG2_1)
   GDP-mannose_C16H25N5O16P2 + inositol-phosphoryl-D-ceramide => mannose-inositol-P-D-ceramide  (cytosol)
   Genes: CSG2

32. Inositol phosphosphingolipids phospholipase C (ISC1_3_1), EC 3.1.4.-
   inositol-phosphoryl-D-ceramide => D-ceramide + 1D-myo-inositol 3-phosphate_C6H13O9P  (cytosol)
   Genes: ISC1

33. Mannosyl phosphorylinositol ceramide synthase SUR1 (SUR1_1), EC 2.4.-.-
   GDP-mannose_C16H25N5O16P2 + inositol-phosphoryl-D-ceramide => mannose-inositol-P-D-ceramide  (cytosol)
   Genes: SUR1

34. Serine palmitoyltransferase 1 (LCB1), EC 2.3.1.50
   palmitoyl-CoA_C37H66N7O17P3S + L-serine_C3H7NO3 => coenzyme A_C21H36N7O16P3S + 3-dehydrosphinganine_C18H37NO2 + CO2_CO2  (cytosol)
   Genes: LCB1

35. 3-ketodihydrosphingosine reductase TSC10 (TSC10), EC 1.1.1.102
   3-dehydrosphinganine_C18H37NO2 + NADPH_C21H30N7O17P3 => sphinganine_C18H39NO2 + NADP(+)_C21H28N7O17P3  (cytosol)
   Genes: TSC10

36. Serine palmitoyltransferase 2 (LCB2), EC 2.3.1.50
   palmitoyl-CoA_C37H66N7O17P3S + L-serine_C3H7NO3 => coenzyme A_C21H36N7O16P3S + 3-dehydrosphinganine_C18H37NO2 + CO2_CO2  (cytosol)
   Genes: LCB2

37. Inositol phosphosphingolipids phospholipase C (ISC1_1), EC 3.1.4.-
   phosphatidylcholines_C10H19NO8PR2 => diglycerides_C5H6O5R2 + choline phosphate_C5H14NO4P  (cytosol)
   Genes: ISC1

Genes: SCS7, LCB4, IPT1, LAG1, ISC1, YDC1, LCB5, TSC10, DPL1, YPC1, CSG2, LCB1, LCB2, AUR1, SUR1, YSR3, SUR2, LCB3, LAC1